Chromosomal replication initiator protein DnaA (dnaA, b3702, UniProt P03004)

Organism: Escherichia coli K-12 MG1655
EC: 3.6.4.-
General function: transcription, DNA-templated
Specific function: Plays a key role in the initiation and regulation of chromosomal replication. Binds in an ATP-dependent fashion to the origin of replication (oriC) to initiate formation of the DNA replication initiation complex exactly once per cell cycle. Binds the DnaA box (consensus sequence 5'-TTATC[CA]A[CA]A-3'); subsequent binding of DNA polymerase III subunits leads to replisome formation. The DnaA-ATP form converts to DnaA-ADP; once converted to ADP the protein cannot initiate replication, ensuring only 1 round of replication per cell cycle. DnaA can inhibit its own gene expression as well as that of other genes such as dam, rpoH, ftsA and mioC.Also required for replication of plasmid DNA; binds 4 dnaA boxes in the minimal plasmid RK2 replication origin (oriV).

Gene Ontology:
Function: ATP binding; cytoplasm; DNA binding; DNA replication; DNA replication initiation; DNA replication origin binding; negative regulation of DNA replication; plasma membrane; regulation of DNA replication; regulation of transcription, DNA-templated; sequence-specific DNA binding; transcription, DNA-templated